# Vav-like protein C9orf100 (gene C9orf100, UniProt Q8N4T4, HMDBP11479, locus 9p13.3)

Organism: Homo sapiens
General function: Involved in Rho guanyl-nucleotide exchange factor activity
Specific function: Guanine nucleotide exchange factor
Domains: RhoGEF (PF00621)

## Associated metabolites
Guanosine triphosphate; Guanosine diphosphate; Guanosine monophosphate

## Gene Ontology
Component: cell part; intracellular
Function: enzyme regulator activity; nucleoside-triphosphatase regulator activity; gtpase regulator activity; small gtpase regulator activity; ras guanyl-nucleotide exchange factor activity; rho guanyl-nucleotide exchange factor activity
Process: regulation of small gtpase mediated signal transduction; regulation of signal transduction; regulation of cell communication; regulation of ras protein signal transduction; regulation of rho protein signal transduction; regulation of cellular process; regulation of biological process; biological regulation

## References
PMID 14702039, PMID 15489334, PMID 15164053